Slc27a4 (Long-chain fatty acid transport protein 4, Q91VE0), Mus musculus

Lipid metabolism enzyme curated in SwissLipids (SLP:000001141). Curated reactions: 4.

1. ATP + CoA + (5Z,8Z,11Z,14Z)-eicosatetraenoate => (5Z,8Z,11Z,14Z)-eicosatetraenoyl-CoA + AMP + diphosphate (RHEA:19714)
2. ATP + tetracosanoate + CoA => diphosphate + AMP + tetracosanoyl-CoA (RHEA:33640)
3. ATP + (9Z)-octadecenoate + CoA => (9Z)-octadecenoyl-CoA + diphosphate + AMP (RHEA:33608)
4. Fatty acids <= Fatty acids (RHEA:38881)